Organism: Mus musculus

Receptors in cell-cell communication lists:
- Adipor1 (Adiponectin receptor protein 1): listed by ConnectomeDB2025; inferred from the human pair; PMID 21836066

Ligand: C1qtnf3
Protein name: Complement C1q tumor necrosis factor-related protein 3